Protein phosphatase 1G (gene PPM1G, UniProt O15355, HMDBP08797, locus 2p23.3); also called PP2C-gamma, Protein phosphatase 1C, Protein phosphatase 2C isoform gamma, Protein phosphatase magnesium-dependent 1 gamma

Organism: Homo sapiens
EC: 3.1.3.16
Location: Cytoplasm (Potential)
General function: Involved in catalytic activity
Domains: PP2C (PF00481)

Reactions
A phosphoprotein + Water = a protein + Phosphate (experimental data)

Associated metabolites
Magnesium; Manganese; Phosphate; Calcium; Water

Gene Ontology
Biological process: cell cycle arrest; peptidyl-threonine dephosphorylation
Cellular component: nucleus; cytoplasm
Component: protein complex; macromolecular complex; protein serine/threonine phosphatase complex
Function: phosphoric ester hydrolase activity; phosphoprotein phosphatase activity; phosphatase activity; protein serine/threonine phosphatase activity; hydrolase activity; hydrolase activity, acting on ester bonds; catalytic activity
Molecular function: protein serine/threonine phosphatase activity; metal ion binding
Process: cellular metabolic process; phosphorus metabolic process; phosphate metabolic process; dephosphorylation; protein amino acid dephosphorylation; metabolic process

References
PMID 15489334, PMID 19608861, PMID 17525332, PMID 17287340, PMID 9276438